SYN1 (Homo sapiens): relations recorded in Comparative Toxicogenomics Database
This database curates links between chemicals and genes. Its gene-to-gene pairs are inferred by rule, often only because both genes are linked to the same chemical, so the cited papers may not show a direct effect.

SYN1 has its expression controlled by BACH1 [PMID 36096218]; PON1 [PMID 21673326].
SYN1 is affected by 4,4'-sulfonyldiphenol [PMID 31601247]; 5-aza-2'-deoxycytidine [PMID 27624276]; CGP 52608 [PMID 28238834]; Mipafox [PMID 27939611]; N(alpha)-methyl-L-tryptophan [PMID 31054353]; N-acetyl-L-cysteine [PMID 27624276, 28153600]; Resveratrol [PMID 23557933]; S-Adenosyl-L-methionine [PMID 27624276]; aflatoxin B1 [PMID 27153756]; aluminium sulfate (anhydrous) [PMID 15961160]; benzo[a]pyrene [PMID 27901495]; cyfluthrin [PMID 32028016]; cypermethrin [PMID 32028016]; dicrotophos [PMID 28302478]; ethylparaben [PMID 37690743]; fulvestrant [PMID 31601247]; glutathione [PMID 27624276, 28153600]; hemin [PMID 36096218]; ivermectin [PMID 32959892]; lead(0) [PMID 28903495, 36096218]; methylmercury chloride [PMID 28001369]; paracetamol [PMID 26690555]; paraoxon [PMID 27939611]; trichlorfon [PMID 27939611]; valproic acid [PMID 29154799].
SYN1 is in a complex with RORA.